pinoresinol diglucoside
Danio rerio, Comparative Toxicogenomics Database, MeSH C013200

Interactions in context:
- pinoresinol diglucoside inhibits the reaction [Dexamethasone results in decreased expression of ACP5A mRNA] (PMID 38442791)
- pinoresinol diglucoside inhibits the reaction [Dexamethasone results in decreased expression of ALPL mRNA] (PMID 38442791)
- pinoresinol diglucoside inhibits the reaction [Dexamethasone results in decreased expression of AXIN2 mRNA] (PMID 38442791)
- pinoresinol diglucoside inhibits the reaction [Dexamethasone results in decreased expression of BGLAP mRNA] (PMID 38442791)
- pinoresinol diglucoside inhibits the reaction [Dexamethasone results in decreased expression of BMP4 mRNA] (PMID 38442791)
- pinoresinol diglucoside inhibits the reaction [Dexamethasone results in decreased expression of COL1A1A mRNA] (PMID 38442791)
- pinoresinol diglucoside inhibits the reaction [Dexamethasone results in decreased expression of CTNNB1 mRNA] (PMID 38442791)
- pinoresinol diglucoside inhibits the reaction [Dexamethasone results in decreased expression of CTSK mRNA] (PMID 38442791)
- pinoresinol diglucoside inhibits the reaction [Dexamethasone results in decreased expression of LEF1 mRNA] (PMID 38442791)
- pinoresinol diglucoside promotes the reaction [Dexamethasone results in decreased expression of OCSTAMP mRNA] (PMID 38442791)
- pinoresinol diglucoside inhibits the reaction [Dexamethasone results in decreased expression of RUNX2A mRNA] (PMID 38442791)
- pinoresinol diglucoside inhibits the reaction [Dexamethasone results in decreased expression of SHHA mRNA] (PMID 38442791)
- pinoresinol diglucoside inhibits the reaction [Dexamethasone results in decreased expression of SP7 mRNA] (PMID 38442791)

Effects on cell and tissue processes:
- pinoresinol diglucoside inhibits the reaction [Dexamethasone results in decreased alkaline phosphatase activity], in Notochord (PMID 38442791)
- pinoresinol diglucoside inhibits the reaction [Dexamethasone results in decreased bone mineralization], in Notochord (PMID 38442791)
- pinoresinol diglucoside inhibits the reaction [Dexamethasone affects cartilage development], in Cartilage (PMID 38442791)
- pinoresinol diglucoside inhibits the reaction [Dexamethasone results in decreased locomotion involved in locomotory behavior], in Embryo, Nonmammalian (PMID 38442791)
